# Hydralazine
KEGG drug group DG00261

Class:
  Cardiovascular agent
  DG03231  Antihypertensive
  DG02046  Hydrazinophthalazine derivative
  Metabolizing enzyme substrate
  DG02928  NAT substrate
  Metabolizing enzyme inhibitor
  DG01645  CYP2D6 inhibitor

Members:
  D08044  Hydralazine (INN)
  D01302  Hydralazine hydrochloride (JP19/USP)  <JP/US>
  D04458  Hydralazine polistirex (USAN)

Comment:
  ATC code: C02DB02
